COI1 (SGD:S000007650)
GO-CAM causal activity model. Organism: Saccharomyces cerevisiae S288C.

Annotated activities:
- COI1 acts in mitochondrial respiratory chain complex III assembly [PMID 28794267]
- COI1 acts in mitochondrial respiratory chain complex IV assembly [PMID 28794267]
- COI1 acts in mitochondrial respirasome assembly [PMID 28794267]
- COI1 has no recorded molecular function [GO_REF:0000015]
Other statements:
- COI1 (located in mitochondrial inner membrane) [PMID 28794267]
- COI1 (located in mitochondrial outer membrane) [PMID 16407407]
- COI1 (located in mitochondrion) [PMID 24769239]